Ethylenethiourea
organism not stated, Comparative Toxicogenomics Database, MeSH D005031

Ethylenethiourea results in decreased activity of protein:
- ACHE (PMID 21251949)
